cimifugin
organism not stated, Comparative Toxicogenomics Database, MeSH C533198

Cimifugin binds to protein:
- MRGPRX2 (PMID 31050150)
